iCN900: Teichoic acid biosynthesis
Organism: Clostridioides difficile 630
10 reactions and 2 genes.

1. Trans-hexaprenyltranstransferase, EC 2.5.1.-
   All trans Hexaprenyl diphosphate + Isopentenyl diphosphate => All-trans-Heptaprenyl diphosphate + Diphosphate  (cytosol)

2. LPTAB1
   D-Alanine + Glycerophosphoglycoglycerolipid + Phosphatidylglycerol dihexadecanoyl => Lipoteichoic acid  (cytosol)

3. LPTAB2
   D-Alanine + Glycerophosphoglycoglycerolipid + Phosphatidylglycerol ditetradecanoyl => Lipoteichoic acid  (cytosol)

4. LPTAB3
   D-Alanine + Glycerophosphoglycoglycerolipid + Phosphatidylglycerol dioctadecanoyl => Lipoteichoic acid  (cytosol)

5. UDP-N-acetylglucosamine:undecaprenylphosphate N-acetylglucosamine -1-phosphate transferase
   UDP-N-acetyl-D-glucosamine + Undecaprenyl phosphate => UMP + Undecaprenyl diphospho N-acetyl-glucosamine  (cytosol)

6. UAGPT3_2
   H+ + UDP-N-acetyl-D-mannosamine + Undecaprenyl diphospho N-acetyl-glucosamine => N-acetyl-beta-D-mannosaminyl-1,4-N-acetyl-D-glucosaminyldiphosphoundecaprenol + UDP  (cytosol)
   Genes: CD630_27250

7. CDPGH_2
   N-acetyl-beta-D-mannosaminyl-1,4-N-acetyl-D-glucosaminyldiphosphoundecaprenol + Cyclic 2,3-bisphospho-D-glycerate => CMP + Teichoic acid  (cytosol)
   Genes: CD630_02440

8. LYST1
   L-Lysine + Phosphatidylglycerol dihexadecanoyl <=> H2O + Palmitoyllysylphophatidylglycerol  (cytosol)

9. LYST2
   L-Lysine + Phosphatidylglycerol ditetradecanoyl <=> H2O + Myristoyllysylphophatidylglycerol  (cytosol)

10. LYST3
   L-Lysine + Phosphatidylglycerol dioctadecanoyl <=> H2O + Stearoyllysylphophatidylglycerol  (cytosol)